HBP1: pathway-derived functional interactions
Reactome functional interaction network. Organism: Homo sapiens.

- HBP1 inhibits (-) and is acted on by [activation, expression control, inhibition] SP1.
- HBP1 inhibits (-) and is acted on by [activation, inhibition] E2F1, TFDP1, TFDP2.
- HBP1 is acted on by [expression control, same complex, shared input] MAX.
- HBP1 is acted on by [expression control] FOS, FOXA1, NFYA, NFYB, PBX3, SP2.
- HBP1 is functionally linked, without direction, to [same complex, shared input] CTNNB1, MAPK11, MAPK14, MYC, TCF7L2.